MNXR164121: beta-amyrin 6beta-monooxygenase

Reaction: beta-amyrin (MNXM1077) + a reduced flavin (MNXM728238) + O2 (MNXM735438) = an oxidized flavin (MNXM729100) + daturadiol (MNXM745653) + H2O (WATER)
Not balanced or not checked.
EC numbers: 1.14.14.64 (beta-amyrin 6beta-monooxygenase)

The same reaction in each source database:
- MetaCyc RXN-18884: beta-amyrin + a reduced [NADPH-hemoprotein reductase] + dioxygen => daturadiol + an oxidized [NADPH-hemoprotein reductase] + H2O
